Transcription factor: BATF (basic leucine zipper ATF-like transcription factor)
Species: Homo sapiens
Database: TRRUST v2
Content: regulatory links found by sentence-based text mining and checked by hand

Targets, direction not stated (1):
- CD2 (CD2 molecule): PMID 22592317
